ADAM15: pathway-derived functional interactions
Reactome functional interaction network. Organism: Homo sapiens.

ADAM15 acts on [catalysis] CDH1.
ADAM15 is acted on by [expression control] E2F1.
ADAM15 is functionally linked, without direction, to [same complex, shared input] ITGA9, ITGB1, SH3PXD2A.